Drug: Tilarginine acetate (USAN)
KEGG drug D09018

Properties
Formula: C7H16N4O2. C2H4O2
Exact mass: 248.1485
Mol weight: 248.28

Efficacy
Nitric oxide synthase inhibitor

Targets
NOS

Pathways of the targets
Arginine biosynthesis (hsa00220)
Arginine and proline metabolism (hsa00330)

Classification
Target-based classification of drugs > Enzymes > Oxidoreductases (EC1) > Nitic oxide synthase > NOS

Comment
Nonselective nitric oxide synthase inhibitor
Treatment of cardiogenic shock complicating acute myocardial infarction

Cross-references
CAS: 53308-83-1
PubChem: 96025701
LigandBox: D09018
